C8:0-Medium-chain length Polyhydroxyalkanoate. (cpd16750) in ModelSEED biochemistry

formula C8H14O2R, charge 0, mass 143.0

BiGG C80mclPHA

Consumed in:
- CoA + C8:0-Medium-chain length Polyhydroxyalkanoate. <=> Medium-chain length Polyhydroxyalkanoate growing. + (R)-Hydroxyoctanoyl-CoA (rxn12765)
- C10:0-Medium-chain length Polyhydroxyalkanoate. + C12:0-Medium-chain length Polyhydroxyalkanoate. + C6:0-Medium-chain length Polyhydroxyalkanoate + C8:0-Medium-chain length Polyhydroxyalkanoate. <=> Medium-chain length Polyhydroxyalkanoate (Total) (rxn12766)